# Positive transcription elongation factor B, CDK9-cyclinT2b complex
Organism: Mus musculus
Complex Portal accession: CPX-324
Also called: TAK complex; Tat-associated kinase complex; P-TEFb complex
Assembly: Heterodimer

A serine kinase complex that phosphorylates elongation pausing factors (e.g. DSIF - DRB sensitivity-inducing factor and NELF - negative elongation factor) and Ser-2 and Ser-5 of RNA polymerase II (RNA Pol II), thus positively regulating productive mRNA elongation through the gene body after promoter-proximal pausing of RNA Pol II. Involved in cotranscriptional histone modification, mRNA processing mRNA export and myocyte differentiation.

Properties: Although expression P-TEFb complex is ubiquitous, the expression of isoforms of cyclin-T2b are partially cell type specific.

Gene Ontology: nucleus (GO:0005634); cyclin-dependent protein serine/threonine kinase activity (GO:0004693); RNA polymerase II carboxy-terminal domain kinase activity (GO:0008353); RNA polymerase II-specific DNA-binding transcription factor binding (GO:0061629); positive regulation of transcription elongation from RNA polymerase II promoter (GO:0032968); snRNA binding (GO:0017069); positive transcription elongation factor complex b (GO:0008024)

Components:
1. Ccnt2 (Cyclin-T2, UniProt Q7TQK0-1), 1 copy
2. Cdk9 (Cyclin-dependent kinase 9, UniProt Q99J95), 1 copy

Antagonists: 7SK snRNA (RNAcentral:URS00000C059D)
EC: 2.7.11.22, 2.7.11.23
Rhea reactions: RHEA:10216, RHEA:17989, RHEA:46608
Evidence: biological system reconstruction evidence based on orthology evidence used in manual assertion (ECO:0005544)
References: PMID 10733565, PMID 24050178, PMID 18513937, PMID 12494448, PMID 10866664, PMID 16109376, PMID 9499409